cytokinin 7-beta-glucosyltransferase
EC 2.4.1.118
Class: Transferases > Glycosyltransferases > Hexosyltransferases
Systematic name: UDP-glucose:N6-alkylaminopurine 7-glucosyltransferase
Also called: uridine diphosphoglucose-zeatin 7-glucosyltransferase; cytokinin 7-glucosyltransferase; UDP-glucose:zeatin 7-glucosyltransferase

## Reaction
  UDP-glucose + an N6-alkylaminopurine = UDP + an N6-alkylaminopurine-7-beta-D-glucoside

## Reactions in KEGG
  UDP-glucose + N6-Alkylaminopurine <=> UDP + N6-Alkylaminopurine-9-beta-D-glucoside (R08369)
  UDP-glucose + N6-Alkylaminopurine <=> UDP + N6-Alkylaminopurine-7-beta-D-glucoside (R04071)

## Substrates
  UDP-glucose; N6-alkylaminopurine

## Products
  UDP; N6-alkylaminopurine-7-beta-D-glucoside

## Comment
  Acts on a range of N6-substituted adenines, including zeatin and N6-benzylaminopurine, but not N6-benzyladenine. With some acceptors, 9-beta-D-glucosides are also formed.

## History
  EC 2.4.1.118 created 1984

## References
  Entsch B and Letham DS. Enzymic glucosylation of the cytokinin, 6-benzylaminopurine. Plant Sci Lett 14:205-212 (1979)
  Entsch B et al. Preparation and characterization, using high-performance liquid chromatography, of an enzyme forming glucosides of cytokinins. Biochim Biophys Acta 570:124-39 (1979) PMID:486500
